Candidate Homo sapiens genes, from OCR of the figure and alias matching: KEAP1, CUL3, TRIM25, FN3K
Candidate Mus musculus genes, from OCR of the figure and alias matching: Keap1, Cul3, Trim25, 106821731, Fn3k

Caption: Distinct mechanisms leading to Nrf2 activation in cancer cells. The figure illustrates some of the best known mechanisms leading to the activation of the Keap1/Nrf2 pathway. Details are illustrated in the text. In the center of the figure is depicted an unstressed condition, where Nrf2 is bound to Keap1 and targeted to proteasomal degradation; nuclear translocation cannot thus take place. Numbers in brackets indicate the paragraph where the mechanism is described.
Paper: Nrf2 in Neoplastic and Non-Neoplastic Liver Diseases. Claudia Orrù, et al. Cancers (Basel). 2020 Oct;12(10):2932. PMC7599585, F3
Pathway figure: Distinct mechanisms leading to Nrf2 activation in cancer cells
